CDC15
Saccharomyces cerevisiae S288C, Gene Ontology annotations (SGD)

Regulator gene: S000000072, serine/threonine protein kinase CDC15

Targets (3):
- MOB1 (S000001368), Mob1p: target of protein serine/threonine kinase activity, direct assay, PMID 11404483
- DBF2 (S000003324), serine/threonine-protein kinase DBF2: target of protein serine/threonine kinase activity, direct assay, PMID 11404483
- NUD1 (S000005900), Nud1p: target of protein serine/threonine kinase activity, direct assay, PMID 23579499; target of protein serine/threonine kinase activity, mutant phenotype, PMID 23579499
